OXCT2 (Homo sapiens): relations recorded in KEGG
The pairs below are inferred automatically from reactions and complexes. Any citations are for those, not for the pair itself.

OXCT2 catalyses a step that follows the step catalysed by ALAS1; ALAS2; BBOX1; DHODH; P4HA1; P4HA2; P4HA3; PLOD1; PLOD2; PLOD3; SDHA [PMID 6945861, 10964512, 11756565]; SUCLA2 [PMID 9765291, 10964512, 11756565]; SUCLG1 [PMID 9765291, 10964512, 11756565]; SUCLG2 [PMID 9765291, 10964512, 11756565]; TMLHE.
OXCT2 catalyses a step that precedes the step catalysed by ALAS1 [PMID 2263504, 10964512, 11756565]; ALAS2 [PMID 2263504, 10964512, 11756565]; DHODH; P4HA1; P4HA2; P4HA3; SDHA [PMID 6945861, 8682198, 8751852, 10964512, 11756565, 14249115 and 11 more]; SUCLA2 [PMID 9765291, 10964512, 11756565]; SUCLG1 [PMID 9765291, 10964512, 11756565]; SUCLG2 [PMID 9765291, 10964512, 11756565].